IL3 family to Jak-STAT signaling pathway
KEGG network element N01804, Homo sapiens
Type: Reference

[Definition]
(IL3/5,CSF2) -> (IL3RA,IL5RA,CSF2RA/B) -> JAK2 -> STAT5

[Steps]
Step 1: (IL3/5,CSF2) (IL3, IL5, CSF2) activates (IL3RA,IL5RA,CSF2RA/B) (IL3RA, IL5RA, CSF2RA, CSF2RB).
Step 2: (IL3RA,IL5RA,CSF2RA/B) activates JAK2.
Step 3: JAK2 activates STAT5 (STAT5A, STAT5B).

[Genes]
  IL3; interleukin 3 (GeneID 3562)
  IL5; interleukin 5 (GeneID 3567)
  CSF2; colony stimulating factor 2 (GeneID 1437)
  IL3RA; interleukin 3 receptor subunit alpha (GeneID 3563)
  IL5RA; interleukin 5 receptor subunit alpha (GeneID 3568)
  CSF2RA; colony stimulating factor 2 receptor subunit alpha (GeneID 1438)
  CSF2RB; colony stimulating factor 2 receptor subunit beta (GeneID 1439)
  JAK2; Janus kinase 2 (GeneID 3717)
  STAT5A; signal transducer and activator of transcription 5A (GeneID 6776)
  STAT5B; signal transducer and activator of transcription 5B (GeneID 6777)

[Network maps]
  JAK-STAT signaling (nt06518)

[Pathways]
  JAK-STAT signaling pathway (hsa04630)

[References]
  Dougan M et al. GM-CSF, IL-3, and IL-5 Family of Cytokines: Regulators of Inflammation. Immunity 50:796-811 (2019) doi:10.1016/j.immuni.2019.03.022
  O'Donnell KA et al. Ex Vivo Transposon-Mediated Genetic Screens for Cancer Gene Discovery. Methods Mol Biol 1907:145-157 (2019) doi:10.1007/978-1-4939-8967-6_12
  Pelaia C et al. Interleukin-5 in the Pathophysiology of Severe Asthma. Front Physiol 10:1514 (2019) doi:10.3389/fphys.2019.01514
  Zhan Y et al. The Pleiotropic Effects of the GM-CSF Rheostat on Myeloid Cell Differentiation and Function: More Than a Numbers Game. Front Immunol 10:2679 (2019) doi:10.3389/fimmu.2019.02679
  Hercus TR et al. The GM-CSF receptor family: mechanism of activation and implications for disease. Growth Factors 30:63-75 (2012) doi:10.3109/08977194.2011.649919
